pathway: beta-Alanine metabolism

ModelSEED model template for Gram-positive bacteria, version 7. Each reaction is followed by the functional roles that bring it into a model.

L-Aspartate + H+ => CO2 + beta-Alanine (rxn00346; conditional)
  requires: Aspartate 1-decarboxylase (EC 4.1.1.11)
ATP + L-Lysine + beta-Alanine => PPi + AMP + 2 H+ + beta-Alanyl-L-lysine (rxn00659; conditional)
H2O + beta-Alanyl-L-lysine <=> L-Lysine + beta-Alanine (rxn00660; conditional)
ATP + L-Arginine + beta-Alanine => PPi + AMP + 2 H+ + beta-Alanyl-L-arginine (rxn00661; conditional)
H2O + beta-Alanyl-L-arginine <=> L-Arginine + beta-Alanine (rxn02766; conditional)
ATP + beta-Alanine + L-Histidine => PPi + AMP + 2 H+ + Carnosine (rxn00864; conditional)
H2O + Carnosine <=> beta-Alanine + L-Histidine (rxn00865; conditional)
ATP + beta-Alanine + Pantoate => PPi + AMP + 2 H+ + PAN (rxn01791; conditional)
  requires: Pantoate--beta-alanine ligase (EC 6.3.2.1) OR Pantoate--beta-alanine ligase-like protein
H2O + N-Acetyl-beta-alanine <=> Acetate + beta-Alanine (rxn00658; conditional)
ATP + beta-Alanine + 1-Methylhistidine => PPi + AMP + 2 H+ + Anserine (rxn02352; conditional)
H2O + Anserine <=> beta-Alanine + 1-Methylhistidine (rxn02353; conditional)
FAD + 2 H+ + Propionyl-CoA <=> Acrylyl-CoA + FADH2 (rxn00673; conditional)
  requires: acyl-CoA dehydrogenase (EC 1.3.99.3)
H2O + NAD + 3-Oxopropanoate <=> NADH + 2 H+ + Malonate (rxn01172; conditional)
H2O + NADP + 3-Oxopropanoate <=> NADPH + 2 H+ + Malonate (rxn01173; conditional)
H2O + O2 + 1,3-Propanediamine => NH3 + H2O2 + 3-Aminopropanal (rxn02250; conditional)
NADH + 2 H+ + beta-Alanine <=> H2O + NAD + 3-Aminopropanal (rxn00653; conditional)
  requires: Aldehyde dehydrogenase (EC 1.2.1.3)